Organism: Mycobacterium sp. (strain KMS)

Sub-pathway: (S)-malate from isocitrate
Step 2 of 2: Malate synthase G, gene glcB (Mkms_2861), UniProt A1UGU7, EC 2.3.3.9
  glyoxylate + acetyl-CoA + H2O = (S)-malate + CoA + H(+) [RHEA:18181]
  Cofactors: Mg(2+)
  Location: Cytoplasm
  Evidence for the pathway: by sequence model

Pathway: glyoxylate cycle (carbohydrate metabolism) in Mycobacterium sp. (strain KMS).
